1,2-diacylglycero-3-phosphate

SwissLipids class SLM:000055209.
Abbreviation: PA
Synonyms: Phosphatidate
Parent class: Glycerophosphates
Formula: C5H5O8PR2
SMILES: [O-]P([O-])(=O)OCC(COC([*])=O)OC([*])=O
ChEBI: CHEBI:57739
Subclasses: 1,2-diacyl-sn-glycero-3-phosphate
Lipid structures in the class: 6556